Caption: Potential signaling cascades and factors required for chitosan tolerance in C. albicans. Mutant library screening has revealed that the Hog1, Cek1/Cek2, Mkc1, Ras1-cAMP, and calcineurin cascades as well as the Ssn3-mediated Sef1 pathway and other factors are involved in chitosan resistance. The roles of these pathways and factors in mediating cell wall integrity might affect mitochondrial function. Furthermore, low-MW chitosan directly represses mitochondrial function, leading to ATP production inhibition.
Paper: Antimicrobial Actions and Applications of Chitosan. Cai-Ling Ke, et al. Polymers (Basel). 2021 Mar;13(6):904. PMC7998239, F2
Pathway figure: Signaling cascades and factors required for chitosan tolerance in C
